obyanamide (cpd22662) in ModelSEED biochemistry

formula C30H41N5O6S, charge 0, mass 599.0; SMILES CC[C@H]1CC(=O)O[C@@H](C)C(=O)N(C)[C@@H](C(C)C)C(=O)N(C)[C@@H](Cc2ccccc2)C(=O)N[C@@H](C)c2nc(cs2)C(=O)N1; InChIKey HTERYHQTEBIQTA-USLAZGEGSA-N

MetaCyc CPD-10394

Formed in:
- H2O [inside] + ATP [inside] + obyanamide [outside] => ADP [inside] + Phosphate [inside] + H+ [inside] + obyanamide [inside] (rxn18616, EC 3.6.3.23)